Pathway: protoheme biosynthesis
Organism: Deinococcus radiodurans (strain ATCC 13939 / DSM 20539 / JCM 16871 / CCUG 27074 / LMG 4051 / NBRC 15346 / NCIMB 9279 / VKM B-1422 / R1)

Class: Porphyrin-containing compound metabolism

Sub-pathway: protoheme from protoporphyrin-IX
Step 1 of 1: Ferrochelatase, gene hemH (DR_1131), UniProt Q9RV98, EC 4.98.1.1
  heme b + 2 H(+) = protoporphyrin IX + Fe(2+) [RHEA:22584]
  Location: Cytoplasm
  Evidence for the pathway: by sequence model
